# Fibronectin (gene FN1, UniProt P11276, HMDBP13516); also called FN

Organism: Mus musculus
Specific function: Fibronectins bind cell surfaces and various compounds including collagen, fibrin, heparin, DNA, and actin (By similarity). Fibronectins are involved in cell adhesion, cell motility, opsonization, wound healing, and maintenance of cell shape healing, and maintenance of cell shape (By similarity). Involved in osteoblast compaction through the fibronectin fibrillogenesis cell-mediated matrix assembly process, essential for osteoblast mineralization (PubMed:21768292). Participates in the regulation of type I collagen deposition by osteoblasts (PubMed:21768292).Binds fibronectin and induces fibril formation. This fibronectin polymer, named superfibronectin, exhibits enhanced adhesive properties. Both anastellin and superfibronectin inhibit tumor growth, angiogenesis and metastasis. Anastellin activates p38 MAPK and inhibits lysophospholipid signaling.
Domains: fn3 (PF00041), fn2 (PF00040), fn1 (PF00039)

## Pathways
AGE-RAGE signaling pathway in diabetic complications (map04933); Amoebiasis (map05146); Bacterial invasion of epithelial cells (map05100); ECM-receptor interaction (map04512); Focal adhesion (map04510); Human papillomavirus infection (map05165); PI3K-Akt signaling pathway (map04151); Proteoglycans in cancer (map05205); Regulation of actin cytoskeleton (map04810); Small cell lung cancer (map05222); Yersinia infection (map05135)

## Associated metabolites
Fibrin

## Gene Ontology
Biological process: extracellular matrix organization; positive regulation of phosphatidylinositol 3-kinase cascade; cellular response to interleukin-1; positive regulation of cell migration; positive regulation of axon extension; regulation of protein phosphorylation; peptide cross-linking; wound healing; integrin-mediated signaling pathway; interaction with symbiont; cell-matrix adhesion; positive regulation of chemotaxis; regulation of ERK1 and ERK2 cascade; substrate adhesion-dependent cell spreading; positive regulation of fibroblast proliferation; platelet aggregation; cell activation; endodermal cell differentiation; glial cell migration; blood coagulation, fibrin clot formation; cell-substrate junction assembly; calcium-independent cell-matrix adhesion; cellular response to mercury ion; integrin activation; negative regulation of collagen biosynthetic process; negative regulation of transforming growth factor beta production; neural crest cell migration involved in autonomic nervous system development; positive regulation of substrate-dependent cell migration, cell attachment to substrate; cell adhesion; positive regulation of gene expression; regulation of cell shape; heart development; positive regulation of cell proliferation; angiogenesis; nervous system development; negative regulation of apoptotic process; acute-phase response; regulation of gene expression
Cellular component: extracellular space; fibrinogen complex; collagen-containing extracellular matrix; extracellular vesicular exosome; apical plasma membrane; extracellular matrix; basement membrane; endoplasmic reticulum-Golgi intermediate compartment
Molecular function: chaperone binding; proteoglycan binding; enzyme binding; heparin binding; identical protein binding; peptidase activator activity; mercury ion binding; disordered domain specific binding; receptor binding; protein C-terminus binding; protease binding; integrin binding

## References
PMID 19349973, PMID 15489334, PMID 21183079, PMID 19468303, PMID 16944957, PMID 17330941, PMID 17242355, PMID 19131326, PMID 26954549, PMID 8299972, PMID 7673336, PMID 3124113, PMID 2521606, PMID 1327855, PMID 9312106, PMID 17699513, PMID 18630941, PMID 19656770, PMID 21768292, PMID 29777959, PMID 9533887